Organism: Homo sapiens

Regulation collected from pathway and interaction resources:
1. NLK (Serine/threonine-protein kinase NLK) inhibits [this gene product] [ACSN, Wang; PMID 11274345, 14960582, 18855897, 20194509]
2. CTNNB1 (Catenin beta-1) activates [this gene product] [BioGRID, HINT, HPRD, KEGG-MEDICUS, Wang; PMID 11136974, 11266540, 29540185]
3. Signalling regulators without a cited paper, each inhibits [this gene product]: CTBP1, CTBP2, SOX17 [Wang]
4. Signalling regulators without a cited paper, each activates [this gene product]: SMAD4, TP63 [Wang]
5. AR (Androgen receptor) regulates transcription of [this gene product] [HTRIdb; PMID 20610535]
6. hsa-miR-185-3p targets the mRNA of [this gene product] [miRTarBase; PMID 36271413]

Intercellular roles and location: intracellular

Target: TCF7L1
Identifier: Q9HCS4
Protein name: Transcription factor 7-like 1